RHEA:64064: (1R,2S)-ephedrine 1-dehydrogenase

Enzyme classification: EC 1.1.1.423, (1R,2S)-ephedrine 1-dehydrogenase
Equation: (1R,2R)-pseudoephedrine + NAD(+) = (R)-2-methylamino-1-phenylpropan-1-one + NADH + H(+)
Left side:
- (1R,2R)-pseudoephedrine [(1R,2R)-pseudoephedrine(1+)]: CHEBI:149674; formula C10H16NO, charge 1; SMILES C[NH2+][C@H](C)[C@H](O)c1ccccc1
- NAD(+) [NAD(1−)]: CHEBI:57540; formula C21H26N7O14P2, charge -1; SMILES NC(=O)c1ccc[n+]([C@@H]2O[C@H](COP(=O)([O-])OP(=O)([O-])OC[C@H]3O[C@@H](n4cnc5c(N)ncnc54)[C@H](O)[C@@H]3O)[C@@H](O)[C@H]2O)c1
Right side:
- (R)-2-methylamino-1-phenylpropan-1-one [(R)-methcathinone(1+)]: CHEBI:149676; formula C10H14NO, charge 1; SMILES C[NH2+][C@H](C)C(=O)c1ccccc1
- NADH [NADH(2−)]: CHEBI:57945; formula C21H27N7O14P2, charge -2; SMILES NC(=O)C1=CN([C@@H]2O[C@H](COP(=O)([O-])OP(=O)([O-])OC[C@H]3O[C@@H](n4cnc5c(N)ncnc54)[C@H](O)[C@@H]3O)[C@@H](O)[C@H]2O)C=CC1
- H(+) [hydron]: CHEBI:15378; formula H, charge 1; SMILES [H+]
Reaction SMILES (left to right): C[NH2+][C@H](C)[C@H](O)C1=CC=CC=C1.NC(=O)C1=CC=C[N+]([C@@H]2O[C@H](COP(=O)([O-])OP(=O)([O-])OC[C@H]3O[C@@H](N4C=NC5=C4N=CN=C5N)[C@H](O)[C@@H]3O)[C@@H](O)[C@H]2O)=C1>>C[NH2+][C@H](C)C(=O)C1=CC=CC=C1.NC(=O)C1=CN([C@@H]2O[C@H](COP(=O)([O-])OP(=O)([O-])OC[C@H]3O[C@@H](N4C=NC5=C4N=CN=C5N)[C@H](O)[C@@H]3O)[C@@H](O)[C@H]2O)C=CC1.[H+]
Status: approved, chemically balanced.
Cross-references: MetaCyc RXN-21311

Enzymes curated in Swiss-Prot (1 proteins, 1 organisms):
- Arthrobacter sp. (strain TS-15): EU811_20430, Ephedrine dehydrogenase (P0DY80; experimental; PMID:31900306)

Literature: PMID:31900306
